4-bromo-2-chlorophenol
Homo sapiens, Comparative Toxicogenomics Database, MeSH C075205

Interactions in context:
- [CYP2B6 protein results in increased metabolism of profenofos] which results in increased abundance of 4-bromo-2-chlorophenol (PMID 23415833)
- [CYP2C19 protein results in increased metabolism of profenofos] which results in increased abundance of 4-bromo-2-chlorophenol (PMID 23415833)
- [CYP3A4 protein results in increased metabolism of profenofos] which results in increased abundance of 4-bromo-2-chlorophenol (PMID 23415833)
